Reaction: 3-Fluoro-L-phenylalanine <-> NH3 + 3-Fluoro-trans-cinnamate (SABIO-RK)
MetaNetX Reaction: MNXR130620

Petroselinum crispum: phenylalanine ammonia-lyase (EC 4.3.1.24).
  3-Fluoro-L-phenylalanine => NH3 + 3-Fluoro-trans-cinnamate; recombinant; pH 8.8, 30 °C; Km(3-Fluoro-L-phenylalanine) 7.9e-05 M, concentration(3-Fluoro-L-phenylalanine) 5e-05 to 0.01 M